Dexamethasone (part 4 of 6)
Ovis aries, Comparative Toxicogenomics Database, MeSH D003907

- [[Biotin co-treated with Pantothenic Acid co-treated with INS protein co-treated with Dexamethasone co-treated with 1-Methyl-3-isobutylxanthine co-treated with Rosiglitazone] results in increased susceptibility to bisphenol A] which results in decreased expression of MERTK mRNA (PMID 35504463)
- [[Biotin co-treated with Pantothenic Acid co-treated with INS protein co-treated with Dexamethasone co-treated with 1-Methyl-3-isobutylxanthine co-treated with Rosiglitazone] results in increased susceptibility to bisphenol A] which results in decreased expression of METRNL mRNA (PMID 35504463)
- [[Biotin co-treated with Pantothenic Acid co-treated with INS protein co-treated with Dexamethasone co-treated with 1-Methyl-3-isobutylxanthine co-treated with Rosiglitazone] results in increased susceptibility to bisphenol A] which results in decreased expression of MICAL1 mRNA (PMID 35504463)
- [[Biotin co-treated with Pantothenic Acid co-treated with INS protein co-treated with Dexamethasone co-treated with 1-Methyl-3-isobutylxanthine co-treated with Rosiglitazone] results in increased susceptibility to bisphenol A] which results in decreased expression of MID1 mRNA (PMID 35504463)
- [[Biotin co-treated with Pantothenic Acid co-treated with INS protein co-treated with Dexamethasone co-treated with 1-Methyl-3-isobutylxanthine co-treated with Rosiglitazone] results in increased susceptibility to bisphenol A] which results in decreased expression of MID2 mRNA (PMID 35504463)
- [[Biotin co-treated with Pantothenic Acid co-treated with INS protein co-treated with Dexamethasone co-treated with 1-Methyl-3-isobutylxanthine co-treated with Rosiglitazone] results in increased susceptibility to bisphenol A] which results in decreased expression of MME mRNA (PMID 35504463)
- [[Biotin co-treated with Pantothenic Acid co-treated with INS protein co-treated with Dexamethasone co-treated with 1-Methyl-3-isobutylxanthine co-treated with Rosiglitazone] results in increased susceptibility to bisphenol A] which results in decreased expression of MMP13 mRNA (PMID 35504463)
- [[Biotin co-treated with Pantothenic Acid co-treated with INS protein co-treated with Dexamethasone co-treated with 1-Methyl-3-isobutylxanthine co-treated with Rosiglitazone] results in increased susceptibility to bisphenol A] which results in decreased expression of MTCL2 mRNA (PMID 35504463)
- [[Biotin co-treated with Pantothenic Acid co-treated with INS protein co-treated with Dexamethasone co-treated with 1-Methyl-3-isobutylxanthine co-treated with Rosiglitazone] results in increased susceptibility to bisphenol A] which results in decreased expression of MXRA5 mRNA (PMID 35504463)
- [[Biotin co-treated with Pantothenic Acid co-treated with INS protein co-treated with Dexamethasone co-treated with 1-Methyl-3-isobutylxanthine co-treated with Rosiglitazone] results in increased susceptibility to bisphenol A] which results in decreased expression of MYEF2 mRNA (PMID 35504463)
- [[Biotin co-treated with Pantothenic Acid co-treated with INS protein co-treated with Dexamethasone co-treated with 1-Methyl-3-isobutylxanthine co-treated with Rosiglitazone] results in increased susceptibility to bisphenol A] which results in decreased expression of MYO6 mRNA (PMID 35504463)
- [[Biotin co-treated with Pantothenic Acid co-treated with INS protein co-treated with Dexamethasone co-treated with 1-Methyl-3-isobutylxanthine co-treated with Rosiglitazone] results in increased susceptibility to bisphenol A] which results in decreased expression of MYO9A mRNA (PMID 35504463)
- [[Biotin co-treated with Pantothenic Acid co-treated with INS protein co-treated with Dexamethasone co-treated with 1-Methyl-3-isobutylxanthine co-treated with Rosiglitazone] results in increased susceptibility to bisphenol A] which results in decreased expression of N4BP1 mRNA (PMID 35504463)
- [[Biotin co-treated with Pantothenic Acid co-treated with INS protein co-treated with Dexamethasone co-treated with 1-Methyl-3-isobutylxanthine co-treated with Rosiglitazone] results in increased susceptibility to bisphenol A] which results in decreased expression of NAALADL2 mRNA (PMID 35504463)
- [[Biotin co-treated with Pantothenic Acid co-treated with INS protein co-treated with Dexamethasone co-treated with 1-Methyl-3-isobutylxanthine co-treated with Rosiglitazone] results in increased susceptibility to bisphenol A] which results in decreased expression of NBEAL1 mRNA (PMID 35504463)
- [[Biotin co-treated with Pantothenic Acid co-treated with INS protein co-treated with Dexamethasone co-treated with 1-Methyl-3-isobutylxanthine co-treated with Rosiglitazone] results in increased susceptibility to bisphenol A] which results in decreased expression of NCAM1 mRNA (PMID 35504463)
- [[Biotin co-treated with Pantothenic Acid co-treated with INS protein co-treated with Dexamethasone co-treated with 1-Methyl-3-isobutylxanthine co-treated with Rosiglitazone] results in increased susceptibility to bisphenol A] which results in decreased expression of NCKAP5 mRNA (PMID 35504463)
- [[Biotin co-treated with Pantothenic Acid co-treated with INS protein co-treated with Dexamethasone co-treated with 1-Methyl-3-isobutylxanthine co-treated with Rosiglitazone] results in increased susceptibility to bisphenol A] which results in decreased expression of NEB mRNA (PMID 35504463)
- [[Biotin co-treated with Pantothenic Acid co-treated with INS protein co-treated with Dexamethasone co-treated with 1-Methyl-3-isobutylxanthine co-treated with Rosiglitazone] results in increased susceptibility to bisphenol A] which results in decreased expression of NEDD4L mRNA (PMID 35504463)
- [[Biotin co-treated with Pantothenic Acid co-treated with INS protein co-treated with Dexamethasone co-treated with 1-Methyl-3-isobutylxanthine co-treated with Rosiglitazone] results in increased susceptibility to bisphenol A] which results in decreased expression of NELL2 mRNA (PMID 35504463)
- [[Biotin co-treated with Pantothenic Acid co-treated with INS protein co-treated with Dexamethasone co-treated with 1-Methyl-3-isobutylxanthine co-treated with Rosiglitazone] results in increased susceptibility to bisphenol A] which results in decreased expression of NES mRNA (PMID 35504463)
- [[Biotin co-treated with Pantothenic Acid co-treated with INS protein co-treated with Dexamethasone co-treated with 1-Methyl-3-isobutylxanthine co-treated with Rosiglitazone] results in increased susceptibility to bisphenol A] which results in decreased expression of NEXMIF mRNA (PMID 35504463)
- [[Biotin co-treated with Pantothenic Acid co-treated with INS protein co-treated with Dexamethasone co-treated with 1-Methyl-3-isobutylxanthine co-treated with Rosiglitazone] results in increased susceptibility to bisphenol A] which results in decreased expression of NFAT5 mRNA (PMID 35504463)
- [[Biotin co-treated with Pantothenic Acid co-treated with INS protein co-treated with Dexamethasone co-treated with 1-Methyl-3-isobutylxanthine co-treated with Rosiglitazone] results in increased susceptibility to bisphenol A] which results in decreased expression of NHLRC2 mRNA (PMID 35504463)
- [[Biotin co-treated with Pantothenic Acid co-treated with INS protein co-treated with Dexamethasone co-treated with 1-Methyl-3-isobutylxanthine co-treated with Rosiglitazone] results in increased susceptibility to bisphenol A] which results in decreased expression of NHSL2 mRNA (PMID 35504463)
- [[Biotin co-treated with Pantothenic Acid co-treated with INS protein co-treated with Dexamethasone co-treated with 1-Methyl-3-isobutylxanthine co-treated with Rosiglitazone] results in increased susceptibility to bisphenol A] which results in decreased expression of NHSL3 mRNA (PMID 35504463)
- [[Biotin co-treated with Pantothenic Acid co-treated with INS protein co-treated with Dexamethasone co-treated with 1-Methyl-3-isobutylxanthine co-treated with Rosiglitazone] results in increased susceptibility to bisphenol A] which results in decreased expression of NHS mRNA (PMID 35504463)
- [[Biotin co-treated with Pantothenic Acid co-treated with INS protein co-treated with Dexamethasone co-treated with 1-Methyl-3-isobutylxanthine co-treated with Rosiglitazone] results in increased susceptibility to bisphenol A] which results in decreased expression of NOL4L mRNA (PMID 35504463)
- [[Biotin co-treated with Pantothenic Acid co-treated with INS protein co-treated with Dexamethasone co-treated with 1-Methyl-3-isobutylxanthine co-treated with Rosiglitazone] results in increased susceptibility to bisphenol A] which results in decreased expression of NOTCH3 mRNA (PMID 35504463)
- [[Biotin co-treated with Pantothenic Acid co-treated with INS protein co-treated with Dexamethasone co-treated with 1-Methyl-3-isobutylxanthine co-treated with Rosiglitazone] results in increased susceptibility to bisphenol A] which results in decreased expression of NR4A1 mRNA (PMID 35504463)
- [[Biotin co-treated with Pantothenic Acid co-treated with INS protein co-treated with Dexamethasone co-treated with 1-Methyl-3-isobutylxanthine co-treated with Rosiglitazone] results in increased susceptibility to bisphenol A] which results in decreased expression of NSD3 mRNA (PMID 35504463)
- [[Biotin co-treated with Pantothenic Acid co-treated with INS protein co-treated with Dexamethasone co-treated with 1-Methyl-3-isobutylxanthine co-treated with Rosiglitazone] results in increased susceptibility to bisphenol A] which results in decreased expression of NSG1 mRNA (PMID 35504463)
- [[Biotin co-treated with Pantothenic Acid co-treated with INS protein co-treated with Dexamethasone co-treated with 1-Methyl-3-isobutylxanthine co-treated with Rosiglitazone] results in increased susceptibility to bisphenol A] which results in decreased expression of NTN4 mRNA (PMID 35504463)
- [[Biotin co-treated with Pantothenic Acid co-treated with INS protein co-treated with Dexamethasone co-treated with 1-Methyl-3-isobutylxanthine co-treated with Rosiglitazone] results in increased susceptibility to bisphenol A] which results in decreased expression of NTRK2 mRNA (PMID 35504463)
- [[Biotin co-treated with Pantothenic Acid co-treated with INS protein co-treated with Dexamethasone co-treated with 1-Methyl-3-isobutylxanthine co-treated with Rosiglitazone] results in increased susceptibility to bisphenol A] which results in decreased expression of OCA2 mRNA (PMID 35504463)
- [[Biotin co-treated with Pantothenic Acid co-treated with INS protein co-treated with Dexamethasone co-treated with 1-Methyl-3-isobutylxanthine co-treated with Rosiglitazone] results in increased susceptibility to bisphenol A] which results in decreased expression of PAK3 mRNA (PMID 35504463)
- [[Biotin co-treated with Pantothenic Acid co-treated with INS protein co-treated with Dexamethasone co-treated with 1-Methyl-3-isobutylxanthine co-treated with Rosiglitazone] results in increased susceptibility to bisphenol A] which results in decreased expression of PAMR1 mRNA (PMID 35504463)
- [[Biotin co-treated with Pantothenic Acid co-treated with INS protein co-treated with Dexamethasone co-treated with 1-Methyl-3-isobutylxanthine co-treated with Rosiglitazone] results in increased susceptibility to bisphenol A] which results in decreased expression of PAPPA mRNA (PMID 35504463)
- [[Biotin co-treated with Pantothenic Acid co-treated with INS protein co-treated with Dexamethasone co-treated with 1-Methyl-3-isobutylxanthine co-treated with Rosiglitazone] results in increased susceptibility to bisphenol A] which results in decreased expression of PAPSS2 mRNA (PMID 35504463)
- [[Biotin co-treated with Pantothenic Acid co-treated with INS protein co-treated with Dexamethasone co-treated with 1-Methyl-3-isobutylxanthine co-treated with Rosiglitazone] results in increased susceptibility to bisphenol A] which results in decreased expression of PARM1 mRNA (PMID 35504463)
- [[Biotin co-treated with Pantothenic Acid co-treated with INS protein co-treated with Dexamethasone co-treated with 1-Methyl-3-isobutylxanthine co-treated with Rosiglitazone] results in increased susceptibility to bisphenol A] which results in decreased expression of PAX8 mRNA (PMID 35504463)
- [[Biotin co-treated with Pantothenic Acid co-treated with INS protein co-treated with Dexamethasone co-treated with 1-Methyl-3-isobutylxanthine co-treated with Rosiglitazone] results in increased susceptibility to bisphenol A] which results in decreased expression of PCDH10 mRNA (PMID 35504463)
- [[Biotin co-treated with Pantothenic Acid co-treated with INS protein co-treated with Dexamethasone co-treated with 1-Methyl-3-isobutylxanthine co-treated with Rosiglitazone] results in increased susceptibility to bisphenol A] which results in decreased expression of PCLO mRNA (PMID 35504463)
- [[Biotin co-treated with Pantothenic Acid co-treated with INS protein co-treated with Dexamethasone co-treated with 1-Methyl-3-isobutylxanthine co-treated with Rosiglitazone] results in increased susceptibility to bisphenol A] which results in decreased expression of PC mRNA (PMID 35504463)
- [[Biotin co-treated with Pantothenic Acid co-treated with INS protein co-treated with Dexamethasone co-treated with 1-Methyl-3-isobutylxanthine co-treated with Rosiglitazone] results in increased susceptibility to bisphenol A] which results in decreased expression of PCNX1 mRNA (PMID 35504463)
- [[Biotin co-treated with Pantothenic Acid co-treated with INS protein co-treated with Dexamethasone co-treated with 1-Methyl-3-isobutylxanthine co-treated with Rosiglitazone] results in increased susceptibility to bisphenol A] which results in decreased expression of PDE3A mRNA (PMID 35504463)
- [[Biotin co-treated with Pantothenic Acid co-treated with INS protein co-treated with Dexamethasone co-treated with 1-Methyl-3-isobutylxanthine co-treated with Rosiglitazone] results in increased susceptibility to bisphenol A] which results in decreased expression of PDZK1 mRNA (PMID 35504463)
- [[Biotin co-treated with Pantothenic Acid co-treated with INS protein co-treated with Dexamethasone co-treated with 1-Methyl-3-isobutylxanthine co-treated with Rosiglitazone] results in increased susceptibility to bisphenol A] which results in decreased expression of PFKL mRNA (PMID 35504463)
- [[Biotin co-treated with Pantothenic Acid co-treated with INS protein co-treated with Dexamethasone co-treated with 1-Methyl-3-isobutylxanthine co-treated with Rosiglitazone] results in increased susceptibility to bisphenol A] which results in decreased expression of PGAM2 mRNA (PMID 35504463)
- [[Biotin co-treated with Pantothenic Acid co-treated with INS protein co-treated with Dexamethasone co-treated with 1-Methyl-3-isobutylxanthine co-treated with Rosiglitazone] results in increased susceptibility to bisphenol A] which results in decreased expression of PGM2L1 mRNA (PMID 35504463)
- [[Biotin co-treated with Pantothenic Acid co-treated with INS protein co-treated with Dexamethasone co-treated with 1-Methyl-3-isobutylxanthine co-treated with Rosiglitazone] results in increased susceptibility to bisphenol A] which results in decreased expression of PHC3 mRNA (PMID 35504463)
- [[Biotin co-treated with Pantothenic Acid co-treated with INS protein co-treated with Dexamethasone co-treated with 1-Methyl-3-isobutylxanthine co-treated with Rosiglitazone] results in increased susceptibility to bisphenol A] which results in decreased expression of PHLDB2 mRNA (PMID 35504463)
- [[Biotin co-treated with Pantothenic Acid co-treated with INS protein co-treated with Dexamethasone co-treated with 1-Methyl-3-isobutylxanthine co-treated with Rosiglitazone] results in increased susceptibility to bisphenol A] which results in decreased expression of PIK3C2A mRNA (PMID 35504463)
- [[Biotin co-treated with Pantothenic Acid co-treated with INS protein co-treated with Dexamethasone co-treated with 1-Methyl-3-isobutylxanthine co-treated with Rosiglitazone] results in increased susceptibility to bisphenol A] which results in decreased expression of PIK3C2B mRNA (PMID 35504463)
- [[Biotin co-treated with Pantothenic Acid co-treated with INS protein co-treated with Dexamethasone co-treated with 1-Methyl-3-isobutylxanthine co-treated with Rosiglitazone] results in increased susceptibility to bisphenol A] which results in decreased expression of PIK3CB mRNA (PMID 35504463)
- [[Biotin co-treated with Pantothenic Acid co-treated with INS protein co-treated with Dexamethasone co-treated with 1-Methyl-3-isobutylxanthine co-treated with Rosiglitazone] results in increased susceptibility to bisphenol A] which results in decreased expression of PLCB4 mRNA (PMID 35504463)
- [[Biotin co-treated with Pantothenic Acid co-treated with INS protein co-treated with Dexamethasone co-treated with 1-Methyl-3-isobutylxanthine co-treated with Rosiglitazone] results in increased susceptibility to bisphenol A] which results in decreased expression of PLEKHA7 mRNA (PMID 35504463)
- [[Biotin co-treated with Pantothenic Acid co-treated with INS protein co-treated with Dexamethasone co-treated with 1-Methyl-3-isobutylxanthine co-treated with Rosiglitazone] results in increased susceptibility to bisphenol A] which results in decreased expression of PLEKHG1 mRNA (PMID 35504463)
- [[Biotin co-treated with Pantothenic Acid co-treated with INS protein co-treated with Dexamethasone co-treated with 1-Methyl-3-isobutylxanthine co-treated with Rosiglitazone] results in increased susceptibility to bisphenol A] which results in decreased expression of PLEKHG3 mRNA (PMID 35504463)
- [[Biotin co-treated with Pantothenic Acid co-treated with INS protein co-treated with Dexamethasone co-treated with 1-Methyl-3-isobutylxanthine co-treated with Rosiglitazone] results in increased susceptibility to bisphenol A] which results in decreased expression of PLK3 mRNA (PMID 35504463)
- [[Biotin co-treated with Pantothenic Acid co-treated with INS protein co-treated with Dexamethasone co-treated with 1-Methyl-3-isobutylxanthine co-treated with Rosiglitazone] results in increased susceptibility to bisphenol A] which results in decreased expression of PLPPR3 mRNA (PMID 35504463)
- [[Biotin co-treated with Pantothenic Acid co-treated with INS protein co-treated with Dexamethasone co-treated with 1-Methyl-3-isobutylxanthine co-treated with Rosiglitazone] results in increased susceptibility to bisphenol A] which results in decreased expression of PLS1 mRNA (PMID 35504463)
- [[Biotin co-treated with Pantothenic Acid co-treated with INS protein co-treated with Dexamethasone co-treated with 1-Methyl-3-isobutylxanthine co-treated with Rosiglitazone] results in increased susceptibility to bisphenol A] which results in decreased expression of PLXNA2 mRNA (PMID 35504463)
- [[Biotin co-treated with Pantothenic Acid co-treated with INS protein co-treated with Dexamethasone co-treated with 1-Methyl-3-isobutylxanthine co-treated with Rosiglitazone] results in increased susceptibility to bisphenol A] which results in decreased expression of PLXNC1 mRNA (PMID 35504463)
- [[Biotin co-treated with Pantothenic Acid co-treated with INS protein co-treated with Dexamethasone co-treated with 1-Methyl-3-isobutylxanthine co-treated with Rosiglitazone] results in increased susceptibility to bisphenol A] which results in decreased expression of PMEPA1 mRNA (PMID 35504463)
- [[Biotin co-treated with Pantothenic Acid co-treated with INS protein co-treated with Dexamethasone co-treated with 1-Methyl-3-isobutylxanthine co-treated with Rosiglitazone] results in increased susceptibility to bisphenol A] which results in decreased expression of PMP22 mRNA (PMID 35504463)
- [[Biotin co-treated with Pantothenic Acid co-treated with INS protein co-treated with Dexamethasone co-treated with 1-Methyl-3-isobutylxanthine co-treated with Rosiglitazone] results in increased susceptibility to bisphenol A] which results in decreased expression of POU2F1 mRNA (PMID 35504463)
- [[Biotin co-treated with Pantothenic Acid co-treated with INS protein co-treated with Dexamethasone co-treated with 1-Methyl-3-isobutylxanthine co-treated with Rosiglitazone] results in increased susceptibility to bisphenol A] which results in decreased expression of PPARA mRNA (PMID 35504463)
- [[Biotin co-treated with Pantothenic Acid co-treated with INS protein co-treated with Dexamethasone co-treated with 1-Methyl-3-isobutylxanthine co-treated with Rosiglitazone] results in increased susceptibility to bisphenol A] which results in decreased expression of PPARGC1A mRNA (PMID 35504463)
- [[Biotin co-treated with Pantothenic Acid co-treated with INS protein co-treated with Dexamethasone co-treated with 1-Methyl-3-isobutylxanthine co-treated with Rosiglitazone] results in increased susceptibility to bisphenol A] which results in decreased expression of PPFIA4 mRNA (PMID 35504463)
- [[Biotin co-treated with Pantothenic Acid co-treated with INS protein co-treated with Dexamethasone co-treated with 1-Methyl-3-isobutylxanthine co-treated with Rosiglitazone] results in increased susceptibility to bisphenol A] which results in decreased expression of PPFIBP2 mRNA (PMID 35504463)
- [[Biotin co-treated with Pantothenic Acid co-treated with INS protein co-treated with Dexamethasone co-treated with 1-Methyl-3-isobutylxanthine co-treated with Rosiglitazone] results in increased susceptibility to bisphenol A] which results in decreased expression of PPM1K mRNA (PMID 35504463)
- [[Biotin co-treated with Pantothenic Acid co-treated with INS protein co-treated with Dexamethasone co-treated with 1-Methyl-3-isobutylxanthine co-treated with Rosiglitazone] results in increased susceptibility to bisphenol A] which results in decreased expression of PPP1R16B mRNA (PMID 35504463)
- [[Biotin co-treated with Pantothenic Acid co-treated with INS protein co-treated with Dexamethasone co-treated with 1-Methyl-3-isobutylxanthine co-treated with Rosiglitazone] results in increased susceptibility to bisphenol A] which results in decreased expression of PPP2R3A mRNA (PMID 35504463)
- [[Biotin co-treated with Pantothenic Acid co-treated with INS protein co-treated with Dexamethasone co-treated with 1-Methyl-3-isobutylxanthine co-treated with Rosiglitazone] results in increased susceptibility to bisphenol A] which results in decreased expression of PRKACB mRNA (PMID 35504463)
- [[Biotin co-treated with Pantothenic Acid co-treated with INS protein co-treated with Dexamethasone co-treated with 1-Methyl-3-isobutylxanthine co-treated with Rosiglitazone] results in increased susceptibility to bisphenol A] which results in decreased expression of PRKG2 mRNA (PMID 35504463)
- [[Biotin co-treated with Pantothenic Acid co-treated with INS protein co-treated with Dexamethasone co-treated with 1-Methyl-3-isobutylxanthine co-treated with Rosiglitazone] results in increased susceptibility to bisphenol A] which results in decreased expression of PROCR mRNA (PMID 35504463)
- [[Biotin co-treated with Pantothenic Acid co-treated with INS protein co-treated with Dexamethasone co-treated with 1-Methyl-3-isobutylxanthine co-treated with Rosiglitazone] results in increased susceptibility to bisphenol A] which results in decreased expression of PROM1 mRNA (PMID 35504463)
- [[Biotin co-treated with Pantothenic Acid co-treated with INS protein co-treated with Dexamethasone co-treated with 1-Methyl-3-isobutylxanthine co-treated with Rosiglitazone] results in increased susceptibility to bisphenol A] which results in decreased expression of PRR5L mRNA (PMID 35504463)
- [[Biotin co-treated with Pantothenic Acid co-treated with INS protein co-treated with Dexamethasone co-treated with 1-Methyl-3-isobutylxanthine co-treated with Rosiglitazone] results in increased susceptibility to bisphenol A] which results in decreased expression of PRRC2B mRNA (PMID 35504463)
- [[Biotin co-treated with Pantothenic Acid co-treated with INS protein co-treated with Dexamethasone co-treated with 1-Methyl-3-isobutylxanthine co-treated with Rosiglitazone] results in increased susceptibility to bisphenol A] which results in decreased expression of PRSS23 mRNA (PMID 35504463)
- [[Biotin co-treated with Pantothenic Acid co-treated with INS protein co-treated with Dexamethasone co-treated with 1-Methyl-3-isobutylxanthine co-treated with Rosiglitazone] results in increased susceptibility to bisphenol A] which results in decreased expression of PRTG mRNA (PMID 35504463)
- [[Biotin co-treated with Pantothenic Acid co-treated with INS protein co-treated with Dexamethasone co-treated with 1-Methyl-3-isobutylxanthine co-treated with Rosiglitazone] results in increased susceptibility to bisphenol A] which results in decreased expression of PTAR1 mRNA (PMID 35504463)
- [[Biotin co-treated with Pantothenic Acid co-treated with INS protein co-treated with Dexamethasone co-treated with 1-Methyl-3-isobutylxanthine co-treated with Rosiglitazone] results in increased susceptibility to bisphenol A] which results in decreased expression of PTPN14 mRNA (PMID 35504463)
- [[Biotin co-treated with Pantothenic Acid co-treated with INS protein co-treated with Dexamethasone co-treated with 1-Methyl-3-isobutylxanthine co-treated with Rosiglitazone] results in increased susceptibility to bisphenol A] which results in decreased expression of PTPRD mRNA (PMID 35504463)
- [[Biotin co-treated with Pantothenic Acid co-treated with INS protein co-treated with Dexamethasone co-treated with 1-Methyl-3-isobutylxanthine co-treated with Rosiglitazone] results in increased susceptibility to bisphenol A] which results in decreased expression of PTPRJ mRNA (PMID 35504463)
- [[Biotin co-treated with Pantothenic Acid co-treated with INS protein co-treated with Dexamethasone co-treated with 1-Methyl-3-isobutylxanthine co-treated with Rosiglitazone] results in increased susceptibility to bisphenol A] which results in decreased expression of QKI mRNA (PMID 35504463)
- [[Biotin co-treated with Pantothenic Acid co-treated with INS protein co-treated with Dexamethasone co-treated with 1-Methyl-3-isobutylxanthine co-treated with Rosiglitazone] results in increased susceptibility to bisphenol A] which results in decreased expression of RAD54L2 mRNA (PMID 35504463)
- [[Biotin co-treated with Pantothenic Acid co-treated with INS protein co-treated with Dexamethasone co-treated with 1-Methyl-3-isobutylxanthine co-treated with Rosiglitazone] results in increased susceptibility to bisphenol A] which results in decreased expression of RAPH1 mRNA (PMID 35504463)
